Data on one enzyme class from the literature (BRENDA) (part 2 of 7)
Reaction: Manbeta(1-4)Manbeta(1-4)Manbeta(1-4)Manbeta(1-4)Man + H2O = Manbeta(1-4)Manbeta(1-4)Man + Manbeta(1-4)Man

Setati, M.E.; Ademark, P.; van Zyl, W.H.; Hahn-Hagerdal, B.; Stalbrand, H. Expression of the Aspergillus aculeatus endo-beta-1,4-mannanase encoding gene (man1) in Saccharomyces cerevisiae and characterization of the recombinant enzyme (2001), Protein Expr. Purif., 21, 105-114.
Organisms: Aspergillus aculeatus, Aspergillus aculeatus MRC 11624
Substrates and products: ivory nut mannan + H2O -> ? [Aspergillus aculeatus, Aspergillus aculeatus MRC 11624]
Specific activity: 64.6 µmol/min/mg (pH 5.0, 50°C, recombinant protein) [Aspergillus aculeatus]; 264.1 µmol/min/mg (pH 5.0, 50°C, native protein) [Aspergillus aculeatus]
Post-translational modification: glycoprotein (treatment with PNGaseF results in a shift to 41000 Da, both for native and recombinant protein) [Aspergillus aculeatus]
Subunits: x * 50000, recombinant protein, x * 45000, native protein, SDS-PAGE [Aspergillus aculeatus]
Molecular weight: 45000 Da (x * 50000, recombinant protein, x * 45000, native protein, SDS-PAGE) [Aspergillus aculeatus]; 50000 Da (x * 50000, recombinant protein, x * 45000, native protein, SDS-PAGE) [Aspergillus aculeatus]
pH optimum: 3 [Aspergillus aculeatus]
Temperature optimum: 50 °C [Aspergillus aculeatus]
Purification: both native protein and expressed in Saccharomyces cerevisiae [Aspergillus aculeatus]

Le Nours, J.; Anderson, L.; Stoll, D.; Stalbrand, H.; Lo Leggio, L. The structure and characterization of a modular endo-beta-1,4-mannanase from Cellulomonas fimi (2005), Biochemistry, 44, 12700-12708.
Organisms: Cellulomonas fimi
Substrates and products: Manbeta(1-4)Manbeta(1-4)Man + H2O -> mannose + Manbeta(1-4)Man; Manbeta(1-4)Manbeta(1-4)Manbeta(1-4)Man + H2O -> Manbeta(1-4)Man + Manbeta(1-4)Manbeta(1-4)Man + Manbeta(1-4)Manbeta(1-4)Manbeta(1-4)Man + mannose; Manbeta(1-4)Manbeta(1-4)Manbeta(1-4)Man + H2O -> mannose + Manbeta(1-4)Man + Manbeta(1-4)Manbeta(1-4)Man; Manbeta(1-4)Manbeta(1-4)Manbeta(1-4)Manbeta(1-4)Man-ol + H2O -> D-mannitol + Manbeta(1-4)Man-ol + D-mannose + Manbeta(1-4)Manbeta(1-4)Man-ol + Manbeta(1-4)Manbeta(1-4)Manbeta(1-4)Man-ol + Manbeta(1-4)Man + Manbeta(1-4)Manbeta(1-4)Manbeta(1-4)Manbeta(1-4)Man-ol + Manbeta(1-4)Manbeta(1-4)Man; Manbeta(1-4)Manbeta(1-4)Manbeta(1-4)Manbeta(1-4)Manbeta(1-4)Man + H2O -> Manbeta(1-4)Manbeta(1-4)Manbeta(1-4)Man + Manbeta(1-4)Man + Manbeta(1-4)Manbeta(1-4)Man + mannose + Manbeta(1-4)Manbeta(1-4)Manbeta(1-4)Manbeta(1-4)Man
kcat: 0.26 s-1 for Manbeta(1-4)Manbeta(1-4)Manbeta(1-4)Manbeta(1-4)Man; 0.41 s-1 for Manbeta(1-4)Manbeta(1-4)Manbeta(1-4)Man; 1.17 s-1 for Manbeta(1-4)Manbeta(1-4)Man; 11.64 s-1 for Manbeta(1-4)Manbeta(1-4)Manbeta(1-4)Man; 52.42 s-1 for Manbeta(1-4)Manbeta(1-4)Manbeta(1-4)Manbeta(1-4)Man; 77 s-1 for Manbeta(1-4)Manbeta(1-4)Manbeta(1-4)Manbeta(1-4)Manbeta(1-4)Man
Specific activity: 0.69 µmol/min/mg (Manbeta(1-4)Manbeta(1-4)Manbeta(1-4)Manbeta(1-4)Manbeta(1-4)Man}); 1.13 µmol/min/mg (Manbeta(1-4)Manbeta(1-4)Manbeta(1-4)Manbeta(1-4)Man); 1.95 µmol/min/mg (Manbeta(1-4)Manbeta(1-4)Manbeta(1-4)Man); 3.1 µmol/min/mg (Manbeta(1-4)Manbeta(1-4)Man)
Localisation: cell wall
Molecular weight: 50000 Da (SDS-PAGE, a stable fragment corresponding to about 460 residues and comprising the catalytic domain and 50 to 60 extra residues at the C-terminus)
pH optimum: 6
Temperature optimum: 37 °C
Crystal structure: hanging-drop vapor diffusion method at room temperature
Cloning: expressed in Escherichia coli

Puchart, V.; Vrsanska, M.; Svoboda, P.; Pohl, J.; Ogel, Z.B.; Biely, P. Purification and characterization of two forms of endo-beta-1,4-mannanase from a thermotolerant fungus, Aspergillus fumigatus IMI 385708 (formerly Thermomyces lanuginosus IMI 158749) (2004), Biochim. Biophys. Acta, 1674, 239-250.
Organisms: Aspergillus fumigatus
Substrates and products: guar gum + H2O -> ?; locust bean gum + H2O -> ?; low viscosity locust bean galactomannan + H2O -> ?; mannan A + H2O -> ?
KM: 3.07 mM for low viscosity locust bean galactomannan (isozyme MAN I); 3.12 mM for low viscosity locust bean galactomannan (isozyme MAN II)
kcat: 1935 s-1 for low viscosity locust bean galactomannan (isozyme MAN I); 2246 s-1 for low viscosity locust bean galactomannan (isozyme MAN II)
Specific activity: 1638 A550/min/mg optical path 1cm,isozyme MAN I, OBR-LBG; 1763 A550/min/mg optical path 1cm, isozyme MAN II, OBR-LBG; no activity against 4-nitrophenyl-alpha and -beta-mannopyranosides; 4.6 µmol/min/mg (crude medium); 45.7 µmol/min/mg (isozyme MAN I, after 9.9fold purification with DEAE Sepharose chromatography); 56.7 µmol/min/mg (isozyme MAN II, after 12.3fold purification with DEAE Sepharose chromatography); 190 µmol/min/mg (isozyme MAN I, mannan A); 215 µmol/min/mg (isozyme MAN II, mannan A); 225.4 µmol/min/mg (isozyme MAN II, after 49fold purification with Phenyl Sepharose chromatography); 294 µmol/min/mg (isozyme MAN I, guar gum); 317 µmol/min/mg (isozyme MAN II, guar gum); 471 µmol/min/mg (isozyme MAN I, after 102.4fold purification with Phenyl Sepharose chromatography); 562 µmol/min/mg (isozyme MAN I, locust bean gum); 627 µmol/min/mg (isozyme MAN II, locust bean gum); 663 µmol/min/mg (isozyme MAN I, low viscosity locust bean galactomannan); 751 µmol/min/mg (isozyme MAN II, low viscosity locust bean galactomannan)
Source tissue: culture fluid
Molecular weight: 60000 Da (isozyme MAN I, SDS-PAGE); 63000 Da (isozyme MAN II, SDS-PAGE)
pH optimum: 4.5 (at 60°C)
pH range: 4-5
Temperature optimum: 60 °C (at pH 4.5)
Temperature range: 60-65 °C
pI: 4.75-4.9 (isozyme MAN II); 4.9-5.2 (isozyme MAN I)
pH stability: 4.5-8.5
Thermal stability: 55 °C (stable up to 55°C)
Purification: fast flow column chromatography
Application: nutrition (pulp production)

Ximenes, E.A.; Chen, H.; Kataeva, I.A.; Cotta, M.A.; Felix, C.R.; Ljungdahl, L.G.; Li, X.L. A mannanase, ManA, of the polycentric anaerobic fungus Orpinomyces sp. strain PC-2 has carbohydrate binding and docking modules (2005), Can. J. Microbiol., 51, 559-568.
Organisms: no activity in Escherichia coli, Orpinomyces sp.
Source tissue: culture fluid [Orpinomyces sp.]
Thermal stability: 60 °C (rapidly inactivated at 60°C) [Orpinomyces sp.]
Cloning: expressed in Saccharomyces cerevisiae and Escherichia coli [Orpinomyces sp.]

Ma, Y.; Xue, Y.; Dou, Y.; Xu, Z.; Tao, W.; Zhou, P. Characterization and gene cloning of a novel beta-mannanase from alkaliphilic Bacillus sp. N16-5 (2004), Extremophiles, 8, 447-454.
Organisms: Bacillus sp. (in: Bacteria), Bacillus sp. (in: Bacteria) N16-5
Substrates and products: galactomannan + H2O -> ? [Bacillus sp. (in: Bacteria), Bacillus sp. (in: Bacteria) N16-5]; glucomannan + H2O -> ? [Bacillus sp. (in: Bacteria), Bacillus sp. (in: Bacteria) N16-5]
Source tissue: culture fluid [Bacillus sp. (in: Bacteria)]
pH optimum: 9.5 [Bacillus sp. (in: Bacteria)]
Temperature optimum: 70 °C [Bacillus sp. (in: Bacteria)]

Larsson, A.M.; Anderson, L.; Xu, B.; Munoz, I.G.; Uson, I.; Janson, J.C.; Stalbrand, H.; Stahlberg, J. Three-dimensional crystal structure and enzymic characterization of beta-mannanase Man5A from blue mussel Mytilus edulis (2006), J. Mol. Biol., 357, 1500-1510.
Organisms: Mytilus edulis
Substrates and products: Manbeta(1-4)Manbeta(1-4)Manbeta(1-4)Man + H2O -> Manbeta(1-4)Manbeta(1-4)Man + mannose + Manbeta(1-4)Man; Manbeta(1-4)Manbeta(1-4)Manbeta(1-4)Manbeta(1-4)Man + H2O -> Manbeta(1-4)Manbeta(1-4)Man + Manbeta(1-4)Man + Manbeta(1-4)Manbeta(1-4)Manbeta(1-4)Man + mannose; Manbeta(1-4)Manbeta(1-4)Manbeta(1-4)Manbeta(1-4)Man-ol + H2O -> Manbeta(1-4)Man-ol + Manbeta(1-4)Manbeta(1-4)Man + mannose + Manbeta(1-4)Manbeta(1-4)Manbeta(1-4)Manbeta(1-4)Man-ol + Manbeta(1-4)Man; Manbeta(1-4)Manbeta(1-4)Manbeta(1-4)Manbeta(1-4)Manbeta(1-4)Man + H2O -> Manbeta(1-4)Manbeta(1-4)Man + Manbeta(1-4)Manbeta(1-4)Manbeta(1-4)Man + Manbeta(1-4)Manbeta(1-4)Manbeta(1-4)Manbeta(1-4)Man + mannose; Manbeta(1-4)Manbeta(1-4)Manbeta(1-4)Manbeta(1-4)Manbeta(1-4)Man-ol + H2O -> mannose + Manbeta(1-4)Manbeta(1-4)Manbeta(1-4)Manbeta(1-4)Manbeta(1-4)Man-ol + Manbeta(1-4)Manbeta(1-4)Man + Manbeta(1-4)Man-ol + Manbeta(1-4)Man + Manbeta(1-4)Manbeta(1-4)Manbeta(1-4)Man
KM: 0.5 mM for Manbeta(1-4)Manbeta(1-4)Manbeta(1-4)Manbeta(1-4)Manbeta(1-4)Man; 1.61 mM for Manbeta(1-4)Manbeta(1-4)Manbeta(1-4)Manbeta(1-4)Man; 2.49 mM for Manbeta(1-4)Manbeta(1-4)Manbeta(1-4)Man
kcat: 0.7 s-1 for Manbeta(1-4)Manbeta(1-4)Manbeta(1-4)Man; 45 s-1 for Manbeta(1-4)Manbeta(1-4)Manbeta(1-4)Manbeta(1-4)Man; 99 s-1 for Manbeta(1-4)Manbeta(1-4)Manbeta(1-4)Manbeta(1-4)Manbeta(1-4)Man
Source tissue: digestive gland
Molecular weight: 39000 Da (method not mentioned)
pH optimum: 5.2
Temperature optimum: 40 °C
Cloning: expressed in Pichia pastoris
Application: paper production (cellulose degradation)

Filichkin, S.A.; Leonard, J.M.; Monteros, A.; Liu, P.P.; Nonogaki, H. A novel endo-beta-mannanase gene in tomato LeMAN5 is associated with anther and pollen development (2004), Plant Physiol., 134, 1080-1087.
Organisms: Solanum lycopersicum
Localisation: cell wall (main enzyme activity in the fruit)
Cloning: expressed in Arabidopsis thaliana transformed with Agrobacterium tumefaciens

Schroeder, R.; Wegrzyn, T.F.; Sharma, N.N.; Atkinson, R.G. LeMAN4 endo-beta-mannanase from ripe tomato fruit can act as a mannan transglycosylase or hydrolase (2006), Planta, 224, 1091-1102.
Organisms: Solanum lycopersicum
Substrates and products: azurine-crosslinked galactomannan + H2O -> ? (hydrolysis); galactoglucomannan + oligosaccharide -> [3H]-labelled polysaccharide (transglucosylation); Manbeta(1-4)Manbeta(1-4)Man + H2O -> ?
Activators (+): NaCl (0.3 M)
Inhibitors (-): NaCl (1.3 M)
KM: 9 mM for Manbeta(1-4)Manbeta(1-4)Man
Localisation: cell wall
Molecular weight: 39000 Da (SDS-PAGE)
pH optimum: 5-5.3
pH range: 3.5-6
Storage: -20°C, MES buffer, 4 months, without loss of activity; 4°C, 48h, 20% residual activity
Crystal structure: recombinant enzyme
Cloning: expressed in Escherichia coli
Purification: salt extraction, dialysis, cation exchange chromatography

Bourgault, R.; Oakley, A.J.; Bewley, J.D.; Wilce, M.C. Three-dimensional structure of (1,4)-beta-D-mannan mannanohydrolase from tomato fruit (2005), Protein Sci., 14, 1233-1241.
Organisms: Solanum lycopersicum
Substrates and products: Manbeta(1-4)Manbeta(1-4)Manbeta(1-4)Manbeta(1-4)Man + H2O -> Manbeta(1-4)Manbeta(1-4)Man + Manbeta(1-4)Man + Manbeta(1-4)Manbeta(1-4)Manbeta(1-4)Man + mannose
Localisation: cell wall
Molecular weight: 40000 Da (SDS-PAGE)
Crystal structure: hanging drop vapor diffusion
Cloning: expressed in Escherichia coli strain BL21
Purification: cation exchange chromatography
Application: agriculture (fruit ripening and seed germination); biotechnology (bio-bleaching for kraft pulp production)

Cho, K.M.; Hong, S.Y.; Lee, S.M.; Kim, Y.H.; Kahng, G.G.; Kim, H.; Yun, H.D. A cel44C-man26A gene of endophytic Paenibacillus polymyxa GS01 has multi-glycosyl hydrolases in two catalytic domains (2006), Appl. Microbiol. Biotechnol., 73, 618-630.
Organisms: Paenibacillus polymyxa, Paenibacillus polymyxa GS01
Substrates and products: locust bean gum + H2O -> ? [Paenibacillus polymyxa, Paenibacillus polymyxa GS01]
Variants: E222A (no catalytic acitivity) [Paenibacillus polymyxa]; E91A (no catalytic acitivity) [Paenibacillus polymyxa]
Subunits: x * 145294, calculated [Paenibacillus polymyxa]
Molecular weight: 145294 Da (x * 145294, calculated) [Paenibacillus polymyxa]
pH optimum: 5 (xylanase and mannanase activities of enzyme) [Paenibacillus polymyxa]
Temperature optimum: 50 °C [Paenibacillus polymyxa]
pI: 5.5 (calculated) [Paenibacillus polymyxa]
Cloning: expression in Escherichia coli [Paenibacillus polymyxa]
Purification: recombinant protein [Paenibacillus polymyxa]

Hrmova, M.; Burton, R.A.; Biely, P.; Lahnstein, J.; Fincher, G.B. Hydrolysis of (1,4)-beta-D-mannans in barley (Hordeum vulgare L.) is mediated by the concerted action of (1,4)-beta-D-mannan endohydrolase and beta-D-mannosidase (2006), Biochem. J., 399, 77-90.
Organisms: Hordeum vulgare
Substrates and products: galactomannan + H2O -> galactosyl-mannosyl oligosaccharides (product: products show a degree of polymerization of 2-6); glucomannan + H2O -> glucosyl-mannosyl oligosaccharides (product: products show a degree of polymerization of 2-6); Manbeta(1-4)Manbeta(1-4)Manbeta(1-4)Manbeta(1-4)Man + H2O -> Manbeta(1-4)Manbeta(1-4)Man + Manbeta(1-4)Man; mannan + H2O -> mannosyl oligosaccharides (product: products show a degree of polymerization of 2-6); during hydrolysis of 1,4-beta-manno-oligosaccharides, transglycosylation reactions occur
KM: Km value is 0.16 mg/ml for locust-bean galactomannan; 5.3 mM for Manbeta(1-4)Manbeta(1-4)Manbeta(1-4)Manbeta(1-4)Man (30°C, pH 4.8)
kcat: 3.9 s-1 for Manbeta(1-4)Manbeta(1-4)Manbeta(1-4)Manbeta(1-4)Man (30°C, pH 4.8); 12.9 s-1 for galactomannan (30°C, pH 4.8)
Source tissue: seedling (10 days old)
Subunits: x * 43000, SDS-PAGE
Molecular weight: 43000 Da (x * 43000, SDS-PAGE)
pH optimum: 4.8
pI: 7.8 (isoelectric focusing)
Stability: enzyme is rather unstable and steadily loses activity during the purification process. Addition of 0.2% bovine serum albumine stabilizes
Storage: -20°C, a single freeze-thawing cycle results in loss of 80% of activity. Bovine serum albumine stabilizes
Purification: purification from seedling

Lisboa, C.G.; Tonini, P.P.; Tine, M.A.; Buckeridge, M.S. Endo-beta -mannanase from the endosperm of seeds of Sesbania virgata (Cav.) Pers. (Leguminosae): purification, characterisation and its dual role in germination and early seedling growth (2006), Braz. J. Plant Physiol., 18, 269-280.
Organisms: Sesbania virgata
Substrates and products: galactomannan + H2O -> galactosyl-mannosyl oligosaccharides (enzyme prefers galactomannans with lower degree of galactosylation e.g. from carob gum)
Source tissue: endosperm; radicle (high degree of enzyme expression during germination facilitates radicle protrusion through the surrounding endosperm by weakeing it in the region close to the radicle tip); seed
Post-translational modification: glycoprotein
Subunits: x * 26000, SDS-PAGE
Molecular weight: 26000 Da (x * 26000, SDS-PAGE); 36000 Da (gel filtration)
pH optimum: 3.5-4.5
Temperature optimum: 50 °C
pI: 4.5 (isoelectric focusing)
pH stability: 5 (30°C, 24 h, 50% loss of activity); 7.8 (30°C, 96 h, no loss of activity)
Thermal stability: 55 °C (15 min, almost complete loss of activity)

Jiang, Z.; Wei, Y.; Li, D.; Li, L.; Chai, P.; Kusakabe, I. High-level production, purification and characterization of a thermostable beta-mannanase from the newly isolated Bacillus subtilis WY34 (2006), Carbohydr. Polym., 66, 88-96.
Organisms: Bacillus subtilis, Bacillus subtilis WY34
Substrates and products: carboxymethyl cellulose + H2O -> ? (poor substrate) [Bacillus subtilis, Bacillus subtilis WY34]; locust bean gum + H2O -> ? [Bacillus subtilis, Bacillus subtilis WY34]; mannan + H2O -> mannotetraose + mannobiose + mannotriose (source of substrate: copra) [Bacillus subtilis, Bacillus subtilis WY34]; starch + H2O -> ? (poor substrate) [Bacillus subtilis, Bacillus subtilis WY34]; xylan + H2O -> ? (poor substrate) [Bacillus subtilis, Bacillus subtilis WY34]
Metals and ions: Co2+ (1 mM, 126% of initial activity) [Bacillus subtilis]; Fe2+ (1 mM, 124% of initial activity) [Bacillus subtilis]
Inhibitors (-): Ag+ (1 mM, 54% residual activity) [Bacillus subtilis]; EDTA (1 mM, 37% residual activity) [Bacillus subtilis]; Mg2+ (1 mM, 53% residual activity) [Bacillus subtilis]; Mn2+ (1 mM, 22% residual activity) [Bacillus subtilis]; N-bromosuccinimide (1 mM, 3% residual activity) [Bacillus subtilis]; Ni2+ (1 mM, 61% residual activity) [Bacillus subtilis]; sodium dodecylsulfate (1 mM, 55% residual activity) [Bacillus subtilis]
KM: apparent Km values of the mannanase for locust bean gum, guar gum and konjac powder are 7.6, 10.5 and 27.4 mg/ml, respectively [Bacillus subtilis]
Specific activity: 8302 µmol/min/mg (pH 6.0, 50°C) [Bacillus subtilis]
Post-translational modification: glycoprotein (carbohydrate content of 13.1%) [Bacillus subtilis]
Subunits: x * 39600, SDS-PAGE [Bacillus subtilis]
Molecular weight: 39600 Da (x * 39600, SDS-PAGE) [Bacillus subtilis]
pH optimum: 6 [Bacillus subtilis]
Temperature optimum: 65 °C [Bacillus subtilis]
pH stability: 5.5-10.1 [Bacillus subtilis]
Thermal stability: 60 °C (at pH 6.0, stable up to) [Bacillus subtilis]; 75 °C (30 min, 90% loss of activity) [Bacillus subtilis]

Benech, R.; Li, X.; Patton, D.; Powlowski, J.; Storms, R.; Bourbonnais, R.; Paice, M.; Tsang, A. Recombinant expression, characterization, and pulp prebleaching property of a Phanerochaete chrysosporium endo-beta -1,4-mannanase (2007), Enzyme Microb. Technol., 41, 740-747.
Organisms: Phanerodontia chrysosporium
Substrates and products: galactomannan + H2O -> hydrolyzed galactomannan; glucomannan + H2O -> oligosaccharides; locust bean gum + H2O -> ?; mannan + H2O -> oligosaccharides; enzyme exhibits substantial transglycosylase activity
KM: apparent Km values of the mannanase for locust bean gum, glucomannan, glactomannan and mannan are 3, 2.3, 1.6 and 0.54 mg/ml, respectively
Localisation: extracellular
Source tissue: culture fluid
Post-translational modification: proteolytic modification (sequence contains a secretory signal peptide)
Subunits: x * 65000, SDS-PAGE
Molecular weight: 65000 Da (x * 65000, SDS-PAGE)
pH optimum: 4-6 (broad)
Temperature optimum: 60 °C
pH stability: 4-8
Thermal stability: 60 °C (stable up to)
Cloning: expression in Aspergillus niger
Application: industry (when used to treat softwood pulp, enzyme hydrolyzes mainly glucomannan and exhibits a positive effect as a prebleaching agent)

Ootsuka, S.; Saga, N.; Suzuki, K.; Inoue, A.; Ojima, T. Isolation and cloning of an endo-beta-1,4-mannanase from Pacific abalone Haliotis discus hannai (2006), J. Biotechnol., 125, 269-280.
Organisms: Haliotis discus hannai
Substrates and products: beta-1,4-mannan + H2O -> beta-1,4-mannotriose + beta-1,4-mannotetraose; galactomannan + H2O -> galactosyl-mannosyl oligosaccharides (source of substrate locust bean gum); glucomannan + H2O -> glucosyl-mannosyl oligosaccharides (source of substrate konjac); enzyme degrades either beta-1,4-mannan or beta-1,4-mannooligosaccharides to mannotriose and mannotetraose. Enzyme disperses the fronds of the red alga Porphyra yezoensis into cell masses consisting of 10-20 cells that are available for cell engineering
Activators (+): 2-mercaptoethanol (1 mM, 11% increase in activity); Ca2+ (1 mM, 20% increase in activity)
Inhibitors (-): Ag+ (1 mM, complete loss of activity); Co2+ (1 mM, 50% loss of activity); Cu2+ (1 mM, 49% loss of activity); dithiothreitol (1 mM, 25% loss of activity); Fe2+ (1 mM, 40% loss of activity)
Specific activity: 4.8 µmol/min/mg (pH 7.0, 30°C, substrate beta-1,4-mannan); 9.6 µmol/min/mg (pH 7.0, 30°C, substrate glucomannan); 11.48 µmol/min/mg (pH 7.0, 30°C, substrate galactomannan)
Source tissue: digestive juice
Post-translational modification: proteolytic modification (sequence contains a signal peptide of 17 amino acids)
Subunits: x * 39000, SDS-PAGE, x * 39627, calculated for mature protein
Molecular weight: 39000 Da (x * 39000, SDS-PAGE, x * 39627, calculated for mature protein); 39627 Da (x * 39000, SDS-PAGE, x * 39627, calculated for mature protein)
pH optimum: 7.5
Temperature optimum: 45 °C
Thermal stability: 40 °C (30 min, stable)
Purification: from digestive fluid

Chen, X.; Cao, Y.; Ding, Y.; Lu, W.; Li, D. Cloning, functional expression and characterization of Aspergillus sulphureus beta-mannanase in Pichia pastoris (2007), J. Biotechnol., 128, 452-461.
Organisms: Aspergillus sulphureus
Substrates and products: locust bean gum + H2O -> ?
KM: Km value for locust bean gum at pH 2.4, 50°C is 0.93 mg/ml
Specific activity: 366 µmol/min/mg (pH 2.4, 50°C)
Localisation: extracellular
Source tissue: culture fluid
Post-translational modification: glycoprotein (treatment with Endo H leads to 30% loss of enzymic activity and a reduction in molecular weight by about 9 kDa)
Subunits: x * 41389, calculated, x * 48000, SDS-PAGE of glycosylated enzyme, x * 39000, SDS-PAGE of deglycosylated enzyme
Molecular weight: 39000 Da (x * 41389, calculated, x * 48000, SDS-PAGE of glycosylated enzyme, x * 39000, SDS-PAGE of deglycosylated enzyme); 41389 Da (x * 41389, calculated, x * 48000, SDS-PAGE of glycosylated enzyme, x * 39000, SDS-PAGE of deglycosylated enzyme); 48000 Da (x * 41389, calculated, x * 48000, SDS-PAGE of glycosylated enzyme, x * 39000, SDS-PAGE of deglycosylated enzyme)
pH optimum: 2.4
pH range: 2.2-8
Temperature optimum: 50 °C
pI: 4.9 (isoelectric focusing)
Thermal stability: 40 °C (stable below); 60 °C (half-life 50 min)
Storage: enzyme is stable at room temperature for at least 2 days
Cloning: expression in Pichia pastoris

Tonini, P.P.; Lisboa, C.G.; Freschi, L.; Mercier, H.; Mazzoni-Viveiros, S.C.; Buckeridge, M.S. Effect of abscisic acid on galactomannan degradation and endo-beta -mannanase activity in seeds of Sesbania virgata (Cav.) Pers. (Leguminosae) (2006), Trees, 20, 669-678.
Organisms: Sesbania virgata
Inhibitors (-): abscisic acid (presence of exogenous abscisic acid provokes a delay in the cellular disassembly of the endosperm and disappearance of endo-beta-mannanase in the tissue, resulting in delayed galactomannan degradation)
Source tissue: endosperm; seed

Li, Y.N.; Meng, K.; Wang, Y.R.; Yao, B. A beta-mannanase from Bacillus subtilis B36: purification, properties, sequencing, gene cloning and expression in Escherichia coli (2007), Z. Naturforsch. C, 61, 840-846.
Organisms: Bacillus subtilis, Bacillus subtilis B36
Substrates and products: guar gum + H2O -> ? (21% of the activity with locust bean gum) [Bacillus subtilis, Bacillus subtilis B36]; locust bean gum + H2O -> ? (enzyme is highly specific for substrate) [Bacillus subtilis, Bacillus subtilis B36]; no substrate: carboxymethyl cellulose [Bacillus subtilis, Bacillus subtilis B36]
Inhibitors (-): Ag+ (1 mM, 3% residual activity) [Bacillus subtilis]; Hg2+ (1 mM, 2% residual activity) [Bacillus subtilis]; not inhibitory: EDTA, 2-mercaptoethanol [Bacillus subtilis]; sodium dodecylsulfate (1 mM, 79% residual activity) [Bacillus subtilis]
Specific activity: 928 µmol/min/mg (pH 6.4, 50°C) [Bacillus subtilis]
Localisation: extracellular [Bacillus subtilis]
Source tissue: culture fluid [Bacillus subtilis]
Subunits: x * 38013, calculated, x * 38000, SDS-PAGE, mature protein [Bacillus subtilis]
Molecular weight: 38000 Da (x * 38013, calculated, x * 38000, SDS-PAGE, mature protein) [Bacillus subtilis]; 38013 Da (x * 38013, calculated, x * 38000, SDS-PAGE, mature protein) [Bacillus subtilis]
pH optimum: 6.4 [Bacillus subtilis]
pH range: 5-8 (more than 70% of maximum activity) [Bacillus subtilis]; 10 (44% of maximum activity) [Bacillus subtilis]
Temperature optimum: 50 °C [Bacillus subtilis]
Thermal stability: 60 °C (60 min, 90% residual activity) [Bacillus subtilis]; 70 °C (30 min, 20% residual activity) [Bacillus subtilis]; 80 °C (20 min, 18% residual activity, 30 min, complete loss of activity) [Bacillus subtilis]
Cloning: expression in Escherichia coli [Bacillus subtilis]
Purification: from culture supernatant [Bacillus subtilis]

Zhang, Y.; Gao, F.; Xue, Y.; Zeng, Y.; Peng, H.; Qi, J.; Ma, Y. Crystallization and preliminary X-ray study of native and selenomethionyl beta-1,4-mannanase AaManA from Alicyclobacillus acidocaldarius Tc-12-31 (2008), Acta Crystallogr. Sect. F, 64, 209-212.
Organisms: Alicyclobacillus acidocaldarius, Alicyclobacillus acidocaldarius Tc-12-31
Subunits: x * 38000, SDS-PAGE [Alicyclobacillus acidocaldarius]
Molecular weight: 38000 Da (x * 38000, SDS-PAGE) [Alicyclobacillus acidocaldarius]
Crystal structure: native and selenomethionyl enzyme, to 1.9 and 1.99 A resolution, respectively [Alicyclobacillus acidocaldarius]
Cloning: expression in Escherichia coli [Alicyclobacillus acidocaldarius]

Kote, N.V.; Patil, A.G.; Mulimani, V.H. Optimization of the production of thermostable endo-beta-1,4 mannanases from a newly isolated Aspergillus niger gr and Aspergillus flavus gr (2009), Appl. Biochem. Biotechnol., 152, 213-223.
Organisms: Aspergillus flavus, Aspergillus niger
Substrates and products: copra meal defatted with n-hexane + H2O -> ? (better substrate than locust bean gum and guar gum) [Aspergillus niger, Aspergillus flavus]; guar gum + H2O -> ? [Aspergillus niger, Aspergillus flavus]; locust bean gum + H2O -> ? [Aspergillus niger, Aspergillus flavus]
Temperature optimum: 60 °C [Aspergillus flavus]; 65 °C [Aspergillus niger]
Thermal stability: 60 °C (6 h, 50% residual activity) [Aspergillus flavus]; 60 °C (8 h, 50% residual activity) [Aspergillus niger]

Yang, P.; Li, Y.; Wang, Y.; Meng, K.; Luo, H.; Yuan, T.; Bai, Y.; Zhan, Z.; Yao, B. A novel beta-mannanase with high specific activity from Bacillus circulans CGMCC1554: gene cloning, expression and enzymatic characterization (2008), Appl. Biochem. Biotechnol., 159, 85-94.
Organisms: Niallia circulans, Niallia circulans CGMCC1554
Substrates and products: locust bean gum + H2O -> ? (product: 76% of products are oligomannosides) [Niallia circulans, Niallia circulans CGMCC1554]
Inhibitors (-): Ag+ (strong inhibition) [Niallia circulans]; Hg2+ (strong inhibition) [Niallia circulans]; Sodium dodecyl sulfate (strong inhibition) [Niallia circulans]
Specific activity: 4839 µmol/min/mg (pH 7.6, 60°C) [Niallia circulans]
Subunits: x * 32000, calculated and SDS-PAGE [Niallia circulans]
Molecular weight: 32000 Da (x * 32000, calculated and SDS-PAGE) [Niallia circulans]
pH optimum: 7.6 [Niallia circulans]
pH range: 7-8 (more than 75% of maximum activity within) [Niallia circulans]
Temperature optimum: 60 °C [Niallia circulans]
pH stability: 6-10 (retains more than 75% of maximum activity after 1 h incubation) [Niallia circulans]
Thermal stability: 50 °C (60 min, 90% residual activity) [Niallia circulans]; 60 °C (20 min, complete loss of activity) [Niallia circulans]
Stability: enzyme is resistant to digestion by trypsin [Niallia circulans]
Cloning: expression in Pichia pastoris and Escherichia coli [Niallia circulans]

Luo, H.; Wang, Y.; Wang, H.; Yang, J.; Yang, Y.; Huang, H.; Yang, P.; Bai, Y.; Shi, P.; Fan, Y.; Yao, B. A novel highly acidic beta-mannanase from the acidophilic fungus Bispora sp. MEY-1: gene cloning and overexpression in Pichia pastoris (2009), Appl. Microbiol. Biotechnol., 82, 453-461.
Organisms: Bispora sp.
Substrates and products: glucomannan + H2O -> ? (from konjac flour; product: 70% of the activity with locust bean gum); guar gum + H2O -> ? (product: 14.8% of the activity with locust bean gum); locust bean gum + H2O -> ?
Metals and ions: Ag+ (stimulation); Fe3+ (stimulation); Mn2+ (stimulation); Ni2+ (stimulation)
Inhibitors (-): Hg2+ (strong); enzymatic activity is not significantly affected by ions such as Ca2+, Cr3+, Co2+, Zn2+, Na+, K+, and Mg2+; Sodium dodecyl sulfate (strong)
Specific activity: 3373 µmol/min/mg (pH 1.5, 65°C)
Subunits: x * 46800, SDS-PAGE
Molecular weight: 46800 Da (x * 46800, SDS-PAGE)
pH optimum: 11.5
pH range: 1-5.5 (more than 70% of maximum activity within)
Temperature optimum: 65 °C
Thermal stability: 40-70 °C (more than 65% of maximum activity within); 70 °C (20 min, 50% residual activity)
Stability: enzyme is strongly resistant to pepsin and trypsin digestion
Cloning: expression in Escherichia coli

Zhang, M.; Chen, X.L.; Zhang, Z.H.; Sun, C.Y.; Chen, L.L.; He, H.L.; Zhou, B.C.; Zhang, Y.Z. Purification and functional characterization of endo-beta-mannanase MAN5 and its application in oligosaccharide production from konjac flour (2009), Appl. Microbiol. Biotechnol., 83, 865-873.
Organisms: Bacillus sp. (in: Bacteria), Bacillus sp. (in: Bacteria) MSK-5
Substrates and products: glucomannan + H2O -> ? (from konjac flour; product: products are a large amount of oligosaccharides with a degree of polymerizytion of 2-6 and a very small amount of monosaccharide) [Bacillus sp. (in: Bacteria), Bacillus sp. (in: Bacteria) MSK-5]; locust bean gum + H2O -> ? [Bacillus sp. (in: Bacteria), Bacillus sp. (in: Bacteria) MSK-5]
Inhibitors (-): Ag+ (90% inhibition) [Bacillus sp. (in: Bacteria)]; Cu2+ (35-40% inhibition) [Bacillus sp. (in: Bacteria)]; EDTA (1 mM, 33.9% residual activity) [Bacillus sp. (in: Bacteria)]; Fe3+ (90% inhibition) [Bacillus sp. (in: Bacteria)]; Mn2+ (35-40% inhibition) [Bacillus sp. (in: Bacteria)]
KM: Km value for konjac flour is 7.5 mg/ml, for locust bean gum 11.67 mg/ml [Bacillus sp. (in: Bacteria)]
Specific activity: 5383 µmol/min/mg (50°C) [Bacillus sp. (in: Bacteria)]
pH optimum: 5.5 [Bacillus sp. (in: Bacteria)]
Temperature optimum: 50 °C [Bacillus sp. (in: Bacteria)]
pH stability: 5-9 [Bacillus sp. (in: Bacteria)]
Thermal stability: 50 °C (pH 6-9, 1 h, 70% residual activity) [Bacillus sp. (in: Bacteria)]; 65 °C (stable below) [Bacillus sp. (in: Bacteria)]
Application: agriculture (10 U/mg enzyme can hydrolyze more than 90% of 10 mg/ml konjac flour at 50°C in 24 h) [Bacillus sp. (in: Bacteria)]

Roos, A.A.; Edlund, U.; Sjoeberg, J.; Albertsson, A.C.; Stalbrand, H. Protein release from galactoglucomannan hydrogels: influence of substitutions and enzymatic hydrolysis by beta-mannanase (2008), Biomacromolecules, 9, 2104-2110.
Organisms: Aspergillus niger
Application: pharmacology (tailoring of hydrogel release profiles of potential interest for intestine drug delivery. The rate of hydrolysis of O-acetyl-galactomannan hydrogels modified with alpha-galactosidase increases with decreasing degree of substitution. The addition of alpha-mannanase significantly enhances the release of bovine serum albumin encapsulated in hydrogels with a degree of substitution of 0.36, reaching a maximum of 95% released bovine serum albumin after eight hours compared to 60% without enzyme)

Tanaka, M.; Umemoto, Y.; Okamura, H.; Nakano, D.; Tamaru, Y.; Araki, T. Cloning and characterization of a beta-1,4-mannanase 5C possessing a family 27 carbohydrate-binding module from a marine bacterium, Vibrio sp. strain MA-138 (2009), Biosci. Biotechnol. Biochem., 73, 109-116.
Organisms: Vibrio sp., Vibrio sp. MA-138
Substrates and products: glucomannan + H2O -> ? (from konjac flour) [Vibrio sp., Vibrio sp. MA-138]; enzyme has the ability to bind soluble beta-mannans [Vibrio sp., Vibrio sp. MA-138]; enzyme hydrolyzes homopolysaccharides such as codium mannan, Porphyra mannan, coffee mannan, and coconut mannan, to form mainly mannobiose and mannotriose in addition to minor sugars, such as mannose, mannotetraose, and mannopentaose [Vibrio sp., Vibrio sp. MA-138]
Inhibitors (-): Ag+ (1 mM, more than 80% inhibition) [Vibrio sp.]; Al3+ (1 mM, more than 80% inhibition) [Vibrio sp.]; Cu2+ (1 mM, more than 80% inhibition) [Vibrio sp.]; Hg2+ (1 mM, more than 80% inhibition) [Vibrio sp.]; Pb2+ (1 mM, more than 80% inhibition) [Vibrio sp.]; Zn2+ (1 mM, more than 80% inhibition) [Vibrio sp.]
KM: Km value for konjac glucomannan 0.6 mg/ml [Vibrio sp.]
Post-translational modification: proteolytic modification (sequence contains a signal peptide of 26 amino acids) [Vibrio sp.]
Subunits: monomer (1 * 76309, calculated including signal peptide, 1 * 73588, calculated, mature protein, 1 * 73000, SDS-PAGE) [Vibrio sp.]
Molecular weight: 70000 Da (gel fitlration) [Vibrio sp.]; 73000 Da (1 * 76309, calculated including signal peptide, 1 * 73588, calculated, mature protein, 1 * 73000, SDS-PAGE) [Vibrio sp.]; 73588 Da (1 * 76309, calculated including signal peptide, 1 * 73588, calculated, mature protein, 1 * 73000, SDS-PAGE) [Vibrio sp.]; 76309 Da (1 * 76309, calculated including signal peptide, 1 * 73588, calculated, mature protein, 1 * 73000, SDS-PAGE) [Vibrio sp.]
pH optimum: 7 [Vibrio sp.]
Temperature optimum: 50 °C [Vibrio sp.]
pH stability: 6.5-10 (more than 80% of original activity after 12 h incubation at 4°C) [Vibrio sp.]
Thermal stability: 45 °C (stable up to, for at least 20 min) [Vibrio sp.]
Cloning: expression in Escherichia coli [Vibrio sp.]

Enzyme: EC 3.2.1.78: mannan endo-1,4-beta-mannosidase.
Setati 2001, Protein: manA (Q00012) (MRC 11624) [Aspergillus aculeatus, Aspergillus aculeatus MRC 11624]
Le Nours 2005, Names used: endo-beta-1,4-mannanase; Man26A-50K
Puchart 2004, Protein: strain IMI 385708, formerly Thermomyces lanuginosus strain IMI 158749
Puchart 2004, Names used: endo-beta-1,4-mannanase; MAN I (isozyme, major form); Man II (isozyme, minor form)
Ximenes 2005, Protein: harboring a manA-containing plasmid [no activity in Escherichia coli]
Ximenes 2005, Names used: ManA [Orpinomyces sp.]; mannanase [Orpinomyces sp.]
Ma 2004, Names used: Beta-mannanase [Bacillus sp. (in: Bacteria)]
Larsson 2006, Protein: Q8WPJ2 (blue mussel)
Larsson 2006, Names used: endo-beta-1,4-mannanase
Filichkin 2004, Protein: MAN5 (Q6YM50) (tomato)
Filichkin 2004, Names used: endo-beta-mannanase
Schroeder 2006, Protein: tomato
Schroeder 2006, Names used: endo-beta-D-mannanase; LeMAN4a
Bourgault 2005, Protein: MAN4 (Q8L5J1) (tomato)
Bourgault 2005, Names used: (1,4)-beta-D-mannan mannanohydrolase; Beta-mannanase; LeMAN4a
Cho 2006, Protein: enzyme belongs to glycosyl hydrolase family 26. Protein additionally contains a glycosyl hydroxylase family 44 catalytic domain, a fibronectin domain type 3, and a cellulose-binding module type 3 [Paenibacillus polymyxa, Paenibacillus polymyxa GS01]
Hrmova 2006, Protein: Q2I011 (isoform MAN1)
Jiang 2006, Protein: induced by growth on konjac powder as carbon source at 50°C [Bacillus subtilis, Bacillus subtilis WY34]
Benech 2007, Protein: Q0PQY8
Benech 2007, Names used: man5D
Chen 2007, Protein: Q2LE69
Zhang 2008, Names used: ManA [Alicyclobacillus acidocaldarius]
Yang 2008, Protein: Q0IJR6 [Niallia circulans, Niallia circulans CGMCC1554]
Luo 2009, Protein: B5LXD7
Zhang 2009, Names used: Man5 [Bacillus sp. (in: Bacteria)]
Roos 2008, Names used: Man5A
Tanaka 2009, Protein: man5C (B5BQ69) [Vibrio sp., Vibrio sp. MA-138]
Tanaka 2009, Names used: Man5C [Vibrio sp.]